Phenylalanine, tyrosine and tryptophan biosynthesis
Organism: Homo sapiens
Source: KEGG-PC, pathway

Members (5):
1. GOT1, GOT2, IL4I1, PAH, TAT